Lss, lanosterol synthase (Mus musculus)
=======================================

Lipid-related gene in the LIPID MAPS Proteome Database (LMP001057). Gene ID 16987. UniProt Q8BLN5.

Synonyms: 2810025N20Rik; BC029082; D10Ertd116e; Osc
Map Location: 10 C1 10 39.1 cM
Catalytic Activity: (3S)-2,3-epoxy-2,3-dihydrosqualene = lanosterol.
Function: Catalyzes the cyclization of (S)-2,3 oxidosqualene to lanosterol, a reaction that forms the sterol nucleus.
Pathway: Terpene metabolism; lanosterol biosynthesis; lanosterol from farnesyl diphosphate: step 3/3.
Similarity: Belongs to the terpene cyclase/mutase family.
Similarity: Contains 4 PFTB repeats.
Subcellular Location: Endoplasmic reticulum membrane {ECO:0000250}; Peripheral membrane protein .
Subunit: Monomer.
GO function: lanosterol synthase activity (IEA)
GO process: cholesterol biosynthetic process (IEA)
GO component: endoplasmic reticulum (IEA); lipid particle (IEA); membrane (IEA)
Domains: Prenyltransferase/squalene oxidase; Squalene cyclase; Terpene synthase, conserved site; Terpenoid cyclases/protein prenyltransferase alpha-alpha toroid